Capsule polysaccharide biosynthesis in Neisseria meningitidis serogroup A / serotype 4A (strain DSM 15465 / Z2491)

Class: Capsule biogenesis

Member: UDP-N-acetylglucosamine 2-epimerase, gene sacA (NMA0199), UniProt A0A0U1RGY0, EC 5.1.3.14
  UDP-N-acetyl-alpha-D-glucosamine = UDP-N-acetyl-alpha-D-mannosamine [RHEA:17213] PMID:26598987
  Regulation: Activated by UDP-GlcNAc and inhibited by 2-acetamidoglucal and UDP. Activity is strongly decreased in the presence of Co(2+) and abolished in the presence of Mn(2+) or Zn(2+).
  Evidence for the pathway: experimental (PMID:26598987)
